Mrtfb (MGI:MGI:3050795)
Organism: Mus musculus
Type: Gene Ontology causal activity model

Annotated activities:
- Mrtfb has DNA-binding transcription factor activity [direct assay: PMID 17991879]
- Mrtfb has actin binding [direct assay: PMID 15798203]
- Mrtfb acts causally upstream of or within positive regulation of transcription by RNA polymerase II [direct assay: PMID 18945672]
- Mrtfb acts causally upstream of or within heart morphogenesis [mutant phenotype: PMID 17183527]
- Mrtfb acts causally upstream of or within neuron migration [genetic interaction: PMID 20534669]
- Mrtfb acts causally upstream of or within cardiac muscle tissue development (results in development of cardiac muscle tissue) [mutant phenotype: PMID 17183527]
- Mrtfb acts causally upstream of or within regulation of gene expression (occurs in liver) [mutant phenotype: PMID 17183527]
- Mrtfb acts causally upstream of or within heart development (results in development of interventricular septum) [mutant phenotype: PMID 16204380]
- Mrtfb acts causally upstream of or within smooth muscle cell differentiation (occurs in 4th arch artery; results in acquisition of features of vascular associated smooth muscle cell) [mutant phenotype: PMID 16204380]
- Mrtfb acts causally upstream of or within liver development (results in development of liver) [mutant phenotype: PMID 17183527]
- Mrtfb acts causally upstream of or within smooth muscle cell differentiation (occurs in 3rd arch artery; results in acquisition of features of vascular associated smooth muscle cell) [mutant phenotype: PMID 16204380]
- Mrtfb acts causally upstream of or within gene expression (occurs in liver) [mutant phenotype: PMID 17183527]
- Mrtfb acts causally upstream of or within positive regulation of DNA-templated transcription [direct assay: PMID 15798203]
- Mrtfb acts causally upstream of or within forebrain development [genetic interaction: PMID 20534669]
- Mrtfb acts causally upstream of or within actin cytoskeleton organization [genetic interaction: PMID 20534669]
- Mrtfb acts causally upstream of or within neuron projection development [genetic interaction: PMID 20534669]
- Mrtfb acts causally upstream of or within in utero embryonic development [mutant phenotype: PMID 17183527]
- Mrtfb acts causally upstream of or within smooth muscle cell differentiation (occurs in 6th arch artery; results in acquisition of features of vascular associated smooth muscle cell) [mutant phenotype: PMID 16204380]
- Mrtfb acts causally upstream of or within embryonic organ development [mutant phenotype: PMID 17183527]
- Mrtfb acts causally upstream of or within blood vessel morphogenesis [mutant phenotype: PMID 16204380]
- Mrtfb acts causally upstream of or within heart development (results in development of outflow tract) [mutant phenotype: PMID 16204380]
- Mrtfb has protein binding; input Kdm3a [physical interaction: PMID 17991879]
Other statements:
- Mrtfb (located in cytoplasm) [direct assay: PMID 15798203]